Complex: NRIP1-Rxrb complex
Organism: Mammalia
Source: CORUM 5.0

Subunits:
1. NRIP1
2. Rxrb